Peptidoglycan recycling in Bacillus cereus (strain AH187)

Class: Cell wall biogenesis

Member: Anhydro-N-acetylmuramic acid kinase, gene anmK (BCAH187_A2561), UniProt B7HRD6, EC 2.7.1.170
  1,6-anhydro-N-acetyl-beta-muramate + ATP + H2O = N-acetyl-D-muramate 6-phosphate + ADP + H(+) [RHEA:24952]
  Function: Catalyzes the specific phosphorylation of 1,6-anhydro-N-acetylmuramic acid (anhMurNAc) with the simultaneous cleavage of the 1,6-anhydro ring, generating MurNAc-6-P. Is required for the utilization of anhMurNAc either imported from the medium or derived from its own cell wall murein, and thus plays a role in cell wall recycling.
  Evidence for the pathway: by sequence model
